RB1CC1 (RB1 inducible coiled-coil 1)
Homo sapiens, TRRUST v2

Content: regulatory links found by sentence-based text mining and checked by hand

Activated targets (1):
- RB1 (RB transcriptional corepressor 1): PMID 12095676, 14533007, 20614030

Targets, direction not stated (1):
- CDKN2A (cyclin dependent kinase inhibitor 2A): PMID 21637919
